Pathway figure: Carboxylesterase Notum Is a Druggable Target to Modulate Wnt Signaling
Paper: Carboxylesterase Notum Is a Druggable Target to Modulate Wnt Signaling. Elliott D. Bayle, et al. J Med Chem. 2021 Apr 22;64(8):4289-4311. PMC8172013, F1
Automatic matches of the figure's words to Homo sapiens gene names (unchecked): SFRP1, CTNNB1, APC, DKK1, GSK3B, LRP5, LRP6, NOTUM
Automatic matches of the figure's words to Mus musculus gene names (unchecked): Ctnnb1, Ve, Apc, Dkk1, Gsk3b, Lrp5, Lrp6, Notum

Caption: Overview of the canonical Wnt signaling pathway.
